Pathway figure: Analysis of potential roles of combinatorial microRNA regulation in occurrence of valvular heart disease with atrial fibrillation based on computational evidences
Paper: Analysis of potential roles of combinatorial microRNA regulation in occurrence of valvular heart disease with atrial fibrillation based on computational evidences. Guangbin Wang, et al. PLoS One. 2019;14(9):e0221900. PMC6719876, Fig 4
Automatic matches of the figure's words to Homo sapiens gene names (unchecked): SUB1, CCND2, PPP3CB, PLCB4, MIR208A, PPP2R5E, PPP2CB, FBXW11, FOSL1, FZD4, FZD6, NLK, EP300, PPP2CA, CSNK2B, PRKCA, BTRC, TCF7, PRKACA, CAMK2D, FZD5

Caption: A solid line indicates interaction between two miRNAs, and a dash line shows the regulation relationship between a miRNA in a Sub and its target genes belonging to Wnt signaling pathway.
